TauR regulon
Burkholderia phymatum STM815, RegPrecise 3

Biological process: Taurine utilization
Effector: Taurine
Regulator family: GntR/MocR
Regulator locus tag: Bphy_6226
Regulog: TauR - Burkholderia
Regulator type: Transcription factor
Size: 8 genes in 3 operons
Method: comparative genomics reconstruction; positions are relative to the first gene's start codon

Regulated operons:
- xsc-pta. Site: CTGGCCCAGG-(13)-CTGGTGCTAC at -373 (score 8.8). Genes: xsc (Bphy_6205): Sulfoacetaldehyde acetyltransferase (EC 2.3.3.15); pta (Bphy_6206): Phosphate acetyltransferase (EC 2.3.1.8).
- tauX-tauY-gabP. Site: CTGGCCCAAG-(13)-CTGGAACTAC at -130 (score 9.3). Genes: tauX (Bphy_6225): Putative small subunit of taurine dehydrogenase; tauY (Bphy_6224): Taurine dehydrogenase, large subunit; gabP (Bphy_6223): Gamma-aminobutyrate permease.
- tauC-tauA-tauB. Site: CTGGATCCAT-(13)-CTGGTACTAC at -269 (score 7.7). Genes: tauC (Bphy_6203): Taurine transport system permease protein TauC; tauA (Bphy_6202): Taurine-binding periplasmic protein TauA; tauB (Bphy_6201): Taurine transport ATP-binding protein TauB.
